T-box(Leu) regulon
Clostridium beijerincki NCIMB 8052, RegPrecise 3

Biological process: Amino acid metabolism
Effector: Leu-tRNA
Regulator family: RF00230
Regulog: T-box(Leu) - Clostridiaceae
Regulator type: RNA regulatory element
Size: 1 genes in 1 operons
Method: comparative genomics reconstruction; positions are relative to the first gene's start codon

Regulated operons:
Operon leuS
  Element: ATTGTGCGATGAATA... at -382 (score 106)
  leuS (Cbei_4590): Leucyl-tRNA synthetase (EC 6.1.1.4)
